N-(5-aminopentyl)-N-hydroxyacetamide (cpd23160) in ModelSEED biochemistry

formula C7H17N2O2, charge 1, mass 160.0; SMILES CC(=O)N(O)CCCCC[NH3+]; InChIKey ATUUAJPBSMFUFR-UHFFFAOYSA-O

Synonyms: N-hydroxy-N-acetylcadaverine

MetaCyc CPD-11959

Formed in:
- Acetyl-CoA + 1-amino-5-hydroxyaminopentane <=> CoA + N-(5-aminopentyl)-N-hydroxyacetamide (rxn21298)
Consumed in:
- ATP + 2 3-[(5-aminopentyl)hydroxycarbamoyl] propanoate + N-(5-aminopentyl)-N-hydroxyacetamide <=> H2O + PPi + AMP + H+ + Deferoxamine (rxn21301)